MNXR196195: S-adenosyl-L-methionine:1-(3,4-dihydroxyphenyl)-1-decene-3,5-dione O-methyltransferase

Reaction: S-adenosyl-L-homocysteine + 6-dehydrogingerdione + H(+) = S-adenosyl-L-methionine + (1E,3Z)-1-(3,4-Dihydroxyphenyl)-3-hydroxydeca-1,3-dien-5-one
Mass and charge balanced.
Compounds:
- S-adenosyl-L-homocysteine (MNXM1102167; chebi:57856), C14H20N6O5S, charge 0, SMILES NC1=NC=NC2=C1N=CN2[C@@H]1O[C@H](CSCC[C@H]([NH3+])C(=O)[O-])[C@@H](O)[C@H]1O
- 6-dehydrogingerdione (MNXM1370803; metacycM:CPD-13645), C17H22O4, charge 0, SMILES CCCCCC(=O)/C=C(O)/C=C/C1=CC(OC)=C(O)C=C1
- H(+) (MNXM1; mnx:PROTON), H, charge 1, SMILES [H+]
- S-adenosyl-L-methionine (MNXM1363767; chebi:59789), C15H23N6O5S, charge 1, SMILES C[S+](CC[C@H]([NH3+])C(=O)[O-])C[C@H]1O[C@@H](N2C=NC3=C2N=CN=C3N)[C@H](O)[C@@H]1O
- (1E,3Z)-1-(3,4-Dihydroxyphenyl)-3-hydroxydeca-1,3-dien-5-one (MNXM1370720; chebi:181365), C16H20O4, charge 0, SMILES CCCCCC(=O)/C=C(O)/C=C/C1=CC(O)=C(O)C=C1
EC numbers: 2.1.1.-

The same reaction in each source database:
- ModelSEED rxn14387 (S-adenosyl-L-methionine:1-(3,4-dihydroxyphenyl)-1-decene-3,5-dione O-methyltransferase; R08803; S-adenosyl-L-methionine:1-(3,4-dihydroxyphenyl)-1-decene-3,5-dioneO-methyltransferase): S-Adenosyl-L-methionine + 1-(3,4-Dihydroxyphenyl)-1-decene-3,5-dione = S-Adenosyl-homocysteine + H+ + 1-Dehydro-[6]-gingerdione
